Curated chemical-gene interactions, Comparative Toxicogenomics Database
Organism: Homo sapiens

The compound results in increased expression of mRNA:
- ARHGEF11, ARPC5, HGS, LIMK1, LLGL1, RAB4A (PMID 29380240)
- COL1A1, FN1, LCN2 (PMID 29362864)
- CYBA, NOS3, TGFB1 (PMID 12352326)
- HMOX1 (PMID 26260164)
- IL1B (PMID 29594315)

The compound results in decreased expression of protein:
- CSF2, IFNG, IL2, IL3, IL4, IL5 (PMID 11407316)
- CD80, CD86 (PMID 15241357)
- CDH1 (PMID 22416070)
- INS (PMID 17391142)

The compound results in decreased expression of mRNA:
- CCL11, CCL5, CCR3, IL5 (PMID 15948978)
- BIRC5, CCNB2 (PMID 16574167)
- IL2 (PMID 38549690)
- VASP (PMID 29380240)

The compound results in increased expression of protein:
- SNAI1, VIM (PMID 22416070)
- BAX (PMID 35033536)
- HMOX1 (PMID 26260164)
- TGFB1 (PMID 18342291)
- TNNT2 (PMID 12975596)

The compound results in decreased secretion of protein:
- FASLG, IFNG (PMID 11692113)
- TNF (PMID 16181452)

The compound results in increased phosphorylation of protein:
- GSK3A, GSK3B (PMID 22416070)
- NFAT (PMID 35033536)

The compound results in decreased activity of protein:
- ABCB1 (PMID 20080907)
- ABCB11 (PMID 23956101)

The compound results in increased cleavage of protein:
- CASP3 (PMID 35033536)

The compound results in increased expression of:
- NCR3 (PMID 20736080)

The compound results in decreased degradation of protein:
- NFKBIA (PMID 16181452)

Interactions in context:
- [Sirolimus co-treated with the compound] results in increased expression of ABCA1 protein (PMID 17016853)
- ABCB1 gene SNP results in increased susceptibility to the compound (PMID 12352921)
- ABCB1 protein affects the export of the compound (PMID 15919446, 15964336)
- ABCB1 protein affects the susceptibility to the compound (PMID 15919446)
- ABCB1 protein results in increased export of the compound (PMID 11920757)
- [the compound binds to ABCB1 protein] inhibits the reaction [azidoprazosin binds to ABCB1 protein] (PMID 1381629)
- [the compound results in decreased activity of ABCB1 protein] which results in decreased export of Dexamethasone (PMID 20080907)
- Verapamil affects the reaction [ABCB1 protein results in increased export of the compound] (PMID 11920757)
- [the compound inhibits the reaction [FKBP1A protein binds to ACVR1B protein]] which results in decreased ubiquitination of ACVR1B protein (PMID 16720724)
- the compound inhibits the reaction [FKBP1A protein binds to and results in decreased activity of ACVR1B protein] (PMID 16720724)
- the compound inhibits the reaction [FKBP1A protein promotes the reaction [SMURF1 protein binds to SMAD7 protein binds to ACVR1B protein]] (PMID 16720724)
- the compound inhibits the reaction [Calcium inhibits the reaction [Miconazole results in increased activity of ADCY9 protein]] (PMID 30607468)
- the compound inhibits the reaction [Rotenone results in decreased phosphorylation of BAD protein] (PMID 15280438)
- the compound inhibits the reaction [FAS protein results in increased activity of CASP3 protein] (PMID 15548389)
- the compound inhibits the reaction [Thapsigargin results in increased activity of CASP3 protein] (PMID 12871656)
- the compound inhibits the reaction [FAS protein results in increased activity of CASP8 protein] (PMID 15548389)
- the compound inhibits the reaction [FAS protein results in increased activity of CASP9 protein] (PMID 15548389)
- CAT protein results in decreased susceptibility to the compound (PMID 14675044)
- the compound inhibits the reaction [lipopolysaccharide, E coli O55-B5 results in increased secretion of CCL2 protein] (PMID 36416909)
- the compound inhibits the reaction [lipopolysaccharide, E coli O55-B5 results in increased secretion of CCL3 protein] (PMID 36416909)
- the compound inhibits the reaction [CD2 protein results in increased expression of IL2 protein] (PMID 1705513)
- the compound inhibits the reaction [cinnamaldehyde results in increased expression of CXCL8 mRNA] (PMID 20090409)
- the compound inhibits the reaction [lipopolysaccharide, E coli O55-B5 results in increased secretion of CXCL8 protein] (PMID 36416909)
- the compound inhibits the reaction [Trinitrobenzenesulfonic Acid results in increased expression of CXCL8 mRNA] (PMID 20090409)
- Ramipril inhibits the reaction [the compound results in increased expression of CYBA mRNA] (PMID 12352326)
- CYP2C19 affects the reaction [Lansoprazole affects the susceptibility to the compound] (PMID 15285851)
- CYP2C19 affects the susceptibility to [the compound co-treated with Lansoprazole] (PMID 17377957)
- CYP2C19 affects the susceptibility to [the compound co-treated with Rabeprazole] (PMID 17377957)
- CYP2C19 gene mutant form affects the susceptibility to [Lansoprazole co-treated with the compound] (PMID 15010519)
- CYP3A4 protein affects the metabolism of the compound (PMID 15010519, 15919446, 15964336)
- CYP3A4 protein results in decreased methylation of the compound (PMID 15951320)
- CYP3A4 protein results in increased metabolism of the compound (PMID 15855244)
- Metronidazole inhibits the reaction [CYP3A4 protein results in increased metabolism of the compound] (PMID 15855244)
- CYP3A5 affects the susceptibility to [the compound co-treated with Lansoprazole] (PMID 17377957)
- CYP3A5 affects the susceptibility to [the compound co-treated with Rabeprazole] (PMID 17377957)
- CYP3A5 gene affects the susceptibility to the compound (PMID 15723604)
- CYP3A5 gene polymorphism affects the metabolism of the compound (PMID 15919447)
- CYP3A5 gene polymorphism affects the reaction [Ketoconazole results in decreased metabolism of the compound] (PMID 19384264)
- CYP3A5 gene SNP affects the metabolism of the compound (PMID 15729180)
- CYP3A5 polymorphism affects the susceptibility to the compound (PMID 36931438)
- CYP3A5 protein affects the metabolism of the compound (PMID 15502717, 15808586, 15964336)
- CYP3A5 protein polymorphism affects the metabolism of the compound (PMID 15502717, 15808586)
- CYP3A5 protein results in decreased methylation of the compound (PMID 15951320)
- CYP3A51P gene SNP affects the metabolism of the compound (PMID 15729180)
- CYP3A7 protein results in decreased methylation of the compound (PMID 15951320)
- PINK1 protein affects the reaction [the compound results in increased phosphorylation of DNM1L protein] (PMID 19492085)
- [the compound binds to FKBP1A protein] inhibits the reaction [Sirolimus binds to FKBP1A protein] (PMID 10361256)
- [GSK3A protein co-treated with GSK3B protein] affects the reaction [the compound results in increased expression of SNAI1 protein] (PMID 22416070)
- [the compound co-treated with Ionomycin co-treated with Tetradecanoylphorbol Acetate] results in decreased expression of IFNG mRNA (PMID 29594315)
- the compound inhibits the reaction [enterotoxin A, Staphylococcal results in increased expression of IFNG protein] (PMID 1371491)
- the compound inhibits the reaction [[Tetradecanoylphorbol Acetate co-treated with Calcimycin] results in increased expression of IFNG protein] (PMID 1371491)
- the compound inhibits the reaction [Tetradecanoylphorbol Acetate results in increased expression of IFNG mRNA] (PMID 24603311)
- the compound inhibits the reaction [lipopolysaccharide, E coli O55-B5 results in increased secretion of IL12B protein] (PMID 36416909)
- [the compound co-treated with Ionomycin co-treated with Tetradecanoylphorbol Acetate] results in decreased expression of IL2 mRNA (PMID 29594315)
- the compound inhibits the reaction [enterotoxin A, Staphylococcal results in increased expression of IL2 protein] (PMID 1371491)
- the compound inhibits the reaction [[Tetradecanoylphorbol Acetate co-treated with Calcimycin] results in increased expression of IL2 protein] (PMID 1371491)
- the compound inhibits the reaction [Tetradecanoylphorbol Acetate results in increased expression of IL2 mRNA] (PMID 24603311)
- the compound inhibits the reaction [Zinc Sulfate inhibits the reaction [Mitogens results in increased expression of IL2 mRNA]] (PMID 16055081)
- the compound inhibits the reaction [[Tetradecanoylphorbol Acetate co-treated with Calcimycin] results in increased expression of IL4 protein] (PMID 1371491)
- the compound inhibits the reaction [[Tetradecanoylphorbol Acetate co-treated with Calcimycin] results in increased expression of IL5 protein] (PMID 1371491)
- the compound inhibits the reaction [enterotoxin A, Staphylococcal results in increased expression of LTA protein] (PMID 1371491)
- the compound inhibits the reaction [20-hydroxy-5,8,11,14-eicosatetraenoic acid results in increased localization of NFATC4 protein] (PMID 16055480)
- the compound inhibits the reaction [Phenylephrine results in increased localization of NFATC4 protein] (PMID 16055480)
- the compound inhibits the reaction [[Lipopolysaccharides results in increased expression of NOS2 protein] which results in increased chemical synthesis of Nitric Oxide] (PMID 12144947)
- POR polymorphism affects the susceptibility to the compound (PMID 24113216)
- PPARA polymorphism affects the susceptibility to the compound (PMID 24113216)
- [Sirolimus co-treated with the compound] results in increased expression of PPARG protein (PMID 17016853)
- [the compound results in decreased activity of PPP3CA protein] which results in decreased susceptibility to Thapsigargin (PMID 10898953)
- the compound inhibits the reaction [bisperoxovanadium results in increased expression of PTGS2 mRNA] (PMID 12493747)
- the compound inhibits the reaction [SMAD7 protein binds to SMURF1 protein] (PMID 16720724)
- SOD2 protein results in increased susceptibility to the compound (PMID 14675044)
- [Cyclosporine co-treated with the compound] inhibits the reaction [4-(4-fluorophenyl)sulfonyl-5-methylthio-2-phenyloxazole affects the localization of TFEB protein] (PMID 29650965)
- Ramipril inhibits the reaction [the compound results in increased expression of TGFB1 mRNA] (PMID 12352326)
- the compound inhibits the reaction [Dieldrin results in increased expression of TNF mRNA] (PMID 31068361)
- the compound inhibits the reaction [enterotoxin A, Staphylococcal results in increased expression of TNF protein] (PMID 1371491)
- the compound inhibits the reaction [lipopolysaccharide, E coli O55-B5 results in increased secretion of TNF protein] (PMID 36416909)
- the compound inhibits the reaction [Lipopolysaccharides results in increased expression of TNF protein] (PMID 11169223)
- the compound inhibits the reaction [[N-Formylmethionine Leucyl-Phenylalanine co-treated with TNF protein] results in increased abundance of Superoxides] (PMID 11121130)
- the compound inhibits the reaction [[Tetradecanoylphorbol Acetate co-treated with Calcimycin] results in increased expression of TNF protein] (PMID 1371491)

Effects on cell and tissue processes:
- the compound inhibits the reaction [CD2 protein results in increased apoptotic DNA fragmentation], in Hybridomas, Cells, Cultured (PMID 1705513)
- the compound inhibits the reaction [FAS protein results in increased apoptotic DNA fragmentation], in Hepatocytes (PMID 15548389)
- the compound inhibits the reaction [Rotenone results in increased apoptotic DNA fragmentation], in Neurons, Cell Line (PMID 15280438)
- the compound results in increased apoptotic DNA fragmentation, in Blood, Leukocytes, Mononuclear (PMID 9667420)
- IL1B protein inhibits the reaction [the compound results in increased apoptotic process], in Blood, Leukocytes, Mononuclear (PMID 9667420)
- IL2 protein inhibits the reaction [the compound results in increased apoptotic process], in Blood, Leukocytes, Mononuclear (PMID 9667420)
- IL4 protein inhibits the reaction [the compound results in increased apoptotic process], in Blood, Leukocytes, Mononuclear (PMID 9667420)
- the compound inhibits the reaction [Capsaicin results in increased apoptotic process], in B-Lymphocytes, Cell Line (PMID 8891335)
- the compound inhibits the reaction [CD2 protein results in increased apoptotic process], in Hybridomas, Cells, Cultured (PMID 1705513)
- the compound inhibits the reaction [Chloroquine results in increased apoptotic process], in B-Lymphocytes, Cell Line (PMID 8891335)
- the compound inhibits the reaction [dihydrocapsaicin results in increased apoptotic process], in B-Lymphocytes, Cell Line (PMID 8891335)
- the compound inhibits the reaction [FAS protein results in increased apoptotic process], in Hepatocytes (PMID 15548389)
- the compound inhibits the reaction [FAS protein results in increased apoptotic process], in Keratinocytes, Cells, Cultured (PMID 11692113)
- the compound inhibits the reaction [Hydrogen Peroxide results in increased apoptotic process], in Neurons, Cell Line, Tumor (PMID 12642403)
- the compound inhibits the reaction [resiniferatoxin results in increased apoptotic process], in B-Lymphocytes, Cell Line (PMID 8891335)
- the compound inhibits the reaction [Rotenone results in increased apoptotic process], in Neurons, Cell Line (PMID 15280438)
- the compound inhibits the reaction [Sirolimus results in increased apoptotic process], in Dendritic Cells (PMID 11418477)
- the compound inhibits the reaction [Thapsigargin results in increased apoptotic process], in Neurons, Cell Line, Tumor (PMID 12871656)
- the compound inhibits the reaction [Tretinoin results in increased apoptotic process], in B-Lymphocytes, Cell Line (PMID 8891335)
- the compound promotes the reaction [Dexamethasone results in increased apoptotic process], in T-Lymphocytes (PMID 9371682)
- the compound promotes the reaction [Fluorouracil results in increased apoptotic process], in Liver, Cell Line, Tumor (PMID 15908328)
- the compound results in decreased apoptotic process, in B-Lymphocytes, Cell Line, Tumor (PMID 9432041)
- the compound results in decreased apoptotic process, in Epidermis (PMID 11692113)
- the compound results in increased apoptotic process, in Blood, Leukocytes, Mononuclear (PMID 9667420)
- [the compound co-treated with Doxorubicin] results in decreased cell cycle, in Larynx, Cell Line, Tumor (PMID 7579561)
- the compound results in increased cell death, in Macrophages, Cells, Cultured (PMID 16796720)
- [the compound results in increased susceptibility to Daunorubicin] which results in increased cell death, in Larynx, Cell Line, Tumor (PMID 7579561)
- [the compound results in increased susceptibility to Doxorubicin] which results in increased cell death, in Larynx, Cell Line, Tumor (PMID 7579561)
- [the compound results in increased susceptibility to Epirubicin] which results in increased cell death, in Larynx, Cell Line, Tumor (PMID 7579561)
- [the compound results in increased susceptibility to pirarubicin] which results in increased cell death, in Larynx, Cell Line, Tumor (PMID 7579561)
- the compound results in decreased cell differentiation, in Insulin-Secreting Cells, Cells, Cultured (PMID 17391142)
- IL2 protein inhibits the reaction [the compound inhibits the reaction [Antigens results in increased cell population proliferation]], in T-Lymphocytes (PMID 1703987)
- the compound inhibits the reaction [5-iodotubercidin results in increased cell population proliferation], in Insulin-Secreting Cells, Cells, Cultured (PMID 26953159)
- the compound inhibits the reaction [Antigens results in increased cell population proliferation], in T-Lymphocytes (PMID 1703987)
- the compound inhibits the reaction [CD2 protein results in increased cell population proliferation], in T-Lymphocytes (PMID 1705513)
- the compound inhibits the reaction [Harmine results in increased cell population proliferation], in Insulin-Secreting Cells, Cells, Cultured (PMID 26953159)
- the compound inhibits the reaction [Harmine results in increased cell population proliferation], in Insulin-Secreting Cells (PMID 25751815)
- the compound results in decreased cell population proliferation, in Liver, Cell Line, Tumor (PMID 15908328)
- the compound results in decreased cell population proliferation, in HEK293 Cells (PMID 25036895)
- the compound results in decreased cell population proliferation, in Kidney, Cell Line (PMID 25036895)
- the compound results in decreased cellular metabolic process, in Kidney Tubules, Proximal, Cell Line, Transformed (PMID 31076804)
- the compound results in decreased cellular metabolic process, in HEK293 Cells (PMID 35033536)
- the compound results in decreased glomerular filtration, in Kidney (PMID 7543625)
- [decamethrin co-treated with the compound] inhibits the reaction [INS protein results in increased glucose import], in Subcutaneous Fat, Abdominal, Adipocytes (PMID 29380240)
- [decamethrin co-treated with the compound] results in decreased glucose import, in Subcutaneous Fat, Abdominal, Adipocytes (PMID 29380240)
- the compound inhibits the reaction [INS protein results in increased glucose import], in Subcutaneous Fat, Abdominal, Adipocytes (PMID 29380240)
- the compound inhibits the reaction [Okadaic Acid promotes the reaction [INS protein results in increased glucose import]], in Subcutaneous Fat, Abdominal, Adipocytes (PMID 29380240)
- the compound inhibits the reaction [Okadaic Acid results in increased glucose import], in Subcutaneous Fat, Abdominal, Adipocytes (PMID 29380240)
- the compound results in decreased glucose import, in Subcutaneous Fat, Abdominal, Adipocytes (PMID 29380240)
- the compound results in increased glutathione biosynthetic process, in Kidney Tubules, Proximal, Cell Line, Transformed (PMID 29362864)
- the compound inhibits the reaction [Allergens results in increased histamine secretion mediated by immunoglobulin], in Blood, Basophils (PMID 9303333)
- the compound results in decreased histamine secretion mediated by immunoglobulin, in Synovial Membrane, Mast Cells (PMID 9082935)
- the compound results in decreased histamine secretion mediated by immunoglobulin, in Basophils (PMID 10685002)
- the compound results in decreased leukocyte degranulation, in Killer Cells, Natural (PMID 20967261)
- [Cyclosporine co-treated with the compound] inhibits the reaction [4-(4-fluorophenyl)sulfonyl-5-methylthio-2-phenyloxazole inhibits the reaction [[Palmitic Acid co-treated with Oleic Acid] results in increased lipid droplet formation]], in HeLa Cells (PMID 29650965)
- the compound inhibits the reaction [CD2 protein results in increased lymphocyte activation], in T-Lymphocytes (PMID 1705513)
- [Benzoates analog results in increased susceptibility to the compound] which results in increased negative regulation of cell population proliferation, in Myeloid Cells, Cell Line, Tumor (PMID 29472718)
- the compound results in increased positive regulation of cell death, in Hepatocytes, Cells, Cultured (PMID 22524704)
- the compound results in increased positive regulation of cell death, in Hep G2 Cells (PMID 22524704)
- [Cyclosporine co-treated with the compound] inhibits the reaction [4-(4-fluorophenyl)sulfonyl-5-methylthio-2-phenyloxazole results in increased positive regulation of phosphoprotein phosphatase activity], in HeLa Cells (PMID 29650965)
- the compound results in decreased positive regulation of T cell receptor signaling pathway, in T-Lymphocytes, Cells, Cultured (PMID 17475810)
- [the compound results in decreased positive regulation of T cell receptor signaling pathway] which results in decreased expression of IFNG mRNA, in T-Lymphocytes, Cells, Cultured (PMID 17475810)
- [the compound results in decreased positive regulation of T cell receptor signaling pathway] which results in decreased expression of IL5 mRNA, in T-Lymphocytes, Cells, Cultured (PMID 17475810)
- [Cyclosporine co-treated with the compound] inhibits the reaction [[4-(4-fluorophenyl)sulfonyl-5-methylthio-2-phenyloxazole affects protein import into nucleus] which results in increased import of TFEB protein], in HeLa Cells (PMID 29650965)
- the compound inhibits the reaction [tremortin results in increased reactive oxygen species biosynthetic process], in Neutrophils (PMID 29037868)
- the compound affects regulation of blood pressure, in Cardiovascular System (PMID 10385269)
- the compound affects regulation of heart rate, in Heart (PMID 10385269)
- the compound inhibits the reaction [Simvastatin results in decreased regulation of mitochondrial membrane potential], in Prostate, Cell Line, Tumor (PMID 18679777)
- Ramipril inhibits the reaction [the compound results in increased response to oxidative stress], in Kidney (PMID 12352326)
- the compound results in decreased response to oxidative stress, in Serum (PMID 19547993)
- the compound results in increased response to oxidative stress, in Kidney (PMID 12352326)
- the compound results in increased stress fiber assembly, in Kidney Tubules, Proximal, Cell Line, Transformed (PMID 29362864)
- the compound results in decreased transepithelial water transport, in Kidney Tubules, Proximal, Cell Line, Transformed (PMID 31076804)
- the compound results in increased vasoconstriction, in Kidney (PMID 7543625)
- [the compound affects xenobiotic transport] which results in decreased secretion of 4-(4-(dimethylamino)styryl)-1-methylpyridinium iodide, in Kidney Tubules, Proximal, Cell Line, Transformed (PMID 31076804)

Compound: Tacrolimus (MeSH D016559)
